Organism: Metarhizium robertsii ARSEF 23
Core enzymes: HR-PKS

Genes, in cluster order
- aurA (MAA_08283; XP_007824472.2; 2489 aa, -): polyketide synthase AurA
- aurB (MAA_08282; XP_007824471.1; 231 aa, -): methyltransferase AurB
- aurF (MAA_08281; XP_007824470.2; 561 aa, +): transcription factor AurF
- aurE (150 aa, +): SnoaL-like domain-containing protein AurE
- aurD (MAA_08280; XP_007824469.1; 384 aa, -): epoxide hydrolase AurD
- aurC (MAA_08279; XP_007824468.2; 469 aa, +): FAD-dependent monooxygenase AurC

References: PMID 26340065, doi:10.1021/jacs.5b07816

The cluster makes aurovertins (FunBGCs FBGC00520).